Enzyme: IMP dehydrogenase
EC 1.1.1.205
Class: Oxidoreductases > Acting on the CH-OH group of donors > With NAD+ or NADP+ as acceptor
Systematic name: IMP:NAD+ oxidoreductase
Also called: inosine-5'-phosphate dehydrogenase; inosinic acid dehydrogenase; inosinate dehydrogenase; inosine 5'-monophosphate dehydrogenase; inosine monophosphate dehydrogenase; IMP oxidoreductase; inosine monophosphate oxidoreductase

Reaction
- IMP + NAD+ + H2O = XMP + NADH + H+

Reactions in KEGG
- 6-Thioinosine-5'-monophosphate + NAD+ + H2O <=> 6-Thioxanthine 5'-monophosphate + NADH + H+ (R08240)
- IMP + NAD+ + H2O <=> Xanthosine 5'-phosphate + NADH + H+ (R01130)

Substrates
- IMP; NAD+; H2O

Products
- XMP; NADH; H+

Pathways
- Purine metabolism (map00230)
- Drug metabolism - other enzymes (map00983)
- Metabolic pathways (map01100)
- Biosynthesis of secondary metabolites (map01110)

Comment
- The enzyme acts on the hydroxy group of the hydrated derivative of the substrate.

Orthologs
- IMP dehydrogenase (IMPDH, guaB, K00088): human IMPDH1, IMPDH2; budding yeast IMD2, IMD3, IMD4; Arabidopsis AT1G16350, AT1G79470; E. coli guaB

History
- EC 1.1.1.205 created 1961 as EC 1.2.1.14, transferred 1984 to EC 1.1.1.205

References
- MAGASANIK B et al. Enzymes essential for the biosynthesis of nucleic acid guanine; inosine 5'-phosphate dehydrogenase of Aerobacter aerogenes. J Biol Chem 226:339-50 (1957) PMID:13428767
- TURNER JF and KING JE. Inosine 5'-phosphate dehydrogenase of pea seeds. Biochem J 79:147-51 (1961) PMID:13778733
